XL147 (part 2 of 2)
Mus musculus, Comparative Toxicogenomics Database, MeSH C581157

- [N-nitroso-tris-chloroethylurea co-treated with XL147] results in increased expression of LRG1 mRNA (PMID 27935865)
- [N-nitroso-tris-chloroethylurea co-treated with XL147] results in decreased expression of LRRC3B mRNA (PMID 27935865)
- [N-nitroso-tris-chloroethylurea co-treated with XL147] results in decreased expression of LRRC4B mRNA (PMID 27935865)
- [N-nitroso-tris-chloroethylurea co-treated with XL147] results in decreased expression of MAMSTR mRNA (PMID 27935865)
- XL147 inhibits the reaction [N-nitroso-tris-chloroethylurea results in increased expression of MAP1LC3A mRNA] (PMID 29891994)
- [N-nitroso-tris-chloroethylurea co-treated with XL147] results in decreased expression of MCIDAS mRNA (PMID 27935865)
- [N-nitroso-tris-chloroethylurea co-treated with XL147] results in decreased expression of MFAP4 mRNA (PMID 27935865)
- [N-nitroso-tris-chloroethylurea co-treated with XL147] results in increased expression of MGAM mRNA (PMID 27935865)
- [N-nitroso-tris-chloroethylurea co-treated with XL147] results in increased expression of MIRT2 mRNA (PMID 27935865)
- [N-nitroso-tris-chloroethylurea co-treated with XL147] results in decreased expression of MME mRNA (PMID 27935865)
- [N-nitroso-tris-chloroethylurea co-treated with XL147] results in increased expression of MMP10 mRNA (PMID 27935865)
- [N-nitroso-tris-chloroethylurea co-treated with XL147] results in increased expression of MMP8 mRNA (PMID 27935865)
- [N-nitroso-tris-chloroethylurea co-treated with XL147] results in increased expression of MRGPRA2B mRNA (PMID 27935865)
- [N-nitroso-tris-chloroethylurea co-treated with XL147] results in decreased expression of MSTN mRNA (PMID 27935865)
- [N-nitroso-tris-chloroethylurea co-treated with XL147] results in increased expression of MSX3 mRNA (PMID 27935865)
- [N-nitroso-tris-chloroethylurea co-treated with XL147] results in decreased expression of MUSK mRNA (PMID 27935865)
- [N-nitroso-tris-chloroethylurea co-treated with XL147] results in decreased expression of MYADML2 mRNA (PMID 27935865)
- [N-nitroso-tris-chloroethylurea co-treated with XL147] results in decreased expression of MYH13 mRNA (PMID 27935865)
- [N-nitroso-tris-chloroethylurea co-treated with XL147] results in decreased expression of MYOC mRNA (PMID 27935865)
- [N-nitroso-tris-chloroethylurea co-treated with XL147] results in decreased expression of MYOCD mRNA (PMID 27935865)
- [N-nitroso-tris-chloroethylurea co-treated with XL147] results in decreased expression of MYOG mRNA (PMID 27935865)
- [N-nitroso-tris-chloroethylurea co-treated with XL147] results in decreased expression of MYOZ3 mRNA (PMID 27935865)
- [N-nitroso-tris-chloroethylurea co-treated with XL147] results in decreased expression of NAGS mRNA (PMID 27935865)
- [N-nitroso-tris-chloroethylurea co-treated with XL147] results in decreased expression of NELL2 mRNA (PMID 27935865)
- [N-nitroso-tris-chloroethylurea co-treated with XL147] results in increased expression of NFE2 mRNA (PMID 27935865)
- [N-nitroso-tris-chloroethylurea co-treated with XL147] results in increased expression of NGP mRNA (PMID 27935865)
- [N-nitroso-tris-chloroethylurea co-treated with XL147] results in increased expression of NKX2-9 mRNA (PMID 27935865)
- [N-nitroso-tris-chloroethylurea co-treated with XL147] results in decreased expression of NKX3-1 mRNA (PMID 27935865)
- [N-nitroso-tris-chloroethylurea co-treated with XL147] results in increased expression of NLRP12 mRNA (PMID 27935865)
- [N-nitroso-tris-chloroethylurea co-treated with XL147] results in increased expression of NLRP3 mRNA (PMID 27935865)
- [N-nitroso-tris-chloroethylurea co-treated with XL147] results in increased expression of NPY mRNA (PMID 27935865)
- XL147 inhibits the reaction [N-nitroso-tris-chloroethylurea results in increased expression of NTF3 mRNA] (PMID 29891994)
- [N-nitroso-tris-chloroethylurea co-treated with XL147] results in decreased expression of OLFML1 mRNA (PMID 27935865)
- [N-nitroso-tris-chloroethylurea co-treated with XL147] results in decreased expression of OPCML mRNA (PMID 27935865)
- [N-nitroso-tris-chloroethylurea co-treated with XL147] results in increased expression of OTOP2 mRNA (PMID 27935865)
- XL147 inhibits the reaction [N-nitroso-tris-chloroethylurea results in increased expression of P2RX4 mRNA] (PMID 29891994)
- [N-nitroso-tris-chloroethylurea co-treated with XL147] results in decreased expression of PAX1 mRNA (PMID 27935865)
- [N-nitroso-tris-chloroethylurea co-treated with XL147] results in decreased expression of PAX7 mRNA (PMID 27935865)
- [N-nitroso-tris-chloroethylurea co-treated with XL147] results in decreased expression of PCK1 mRNA (PMID 27935865)
- XL147 inhibits the reaction [N-nitroso-tris-chloroethylurea results in increased expression of PCK2 mRNA] (PMID 29891994)
- [N-nitroso-tris-chloroethylurea co-treated with XL147] results in decreased expression of PDE3A mRNA (PMID 27935865)
- [N-nitroso-tris-chloroethylurea co-treated with XL147] results in decreased expression of PERM1 mRNA (PMID 27935865)
- [N-nitroso-tris-chloroethylurea co-treated with XL147] results in decreased expression of PGM5 mRNA (PMID 27935865)
- [N-nitroso-tris-chloroethylurea co-treated with XL147] results in decreased expression of PGR mRNA (PMID 27935865)
- [N-nitroso-tris-chloroethylurea co-treated with XL147] results in decreased expression of PHEX mRNA (PMID 27935865)
- [N-nitroso-tris-chloroethylurea co-treated with XL147] results in decreased expression of PITX2 mRNA (PMID 27935865)
- [N-nitroso-tris-chloroethylurea co-treated with XL147] results in decreased expression of PKHD1L1 mRNA (PMID 27935865)
- XL147 inhibits the reaction [N-nitroso-tris-chloroethylurea results in increased expression of PKN1 mRNA] (PMID 29891994)
- XL147 inhibits the reaction [N-nitroso-tris-chloroethylurea results in increased expression of PLCB4 mRNA] (PMID 29891994)
- [N-nitroso-tris-chloroethylurea co-treated with XL147] results in decreased expression of PLIN1 mRNA (PMID 27935865)
- XL147 inhibits the reaction [N-nitroso-tris-chloroethylurea results in increased expression of POLR1H mRNA] (PMID 29891994)
- [N-nitroso-tris-chloroethylurea co-treated with XL147] results in increased expression of PPBP mRNA (PMID 27935865)
- [N-nitroso-tris-chloroethylurea co-treated with XL147] results in increased expression of PRAP1 mRNA (PMID 27935865)
- [N-nitroso-tris-chloroethylurea co-treated with XL147] results in decreased expression of PRDM6 mRNA (PMID 27935865)
- [N-nitroso-tris-chloroethylurea co-treated with XL147] results in increased expression of PROK2 mRNA (PMID 27935865)
- [N-nitroso-tris-chloroethylurea co-treated with XL147] results in decreased expression of PRR32 mRNA (PMID 27935865)
- [N-nitroso-tris-chloroethylurea co-treated with XL147] results in decreased expression of PRSS2 mRNA (PMID 27935865)
- [N-nitroso-tris-chloroethylurea co-treated with XL147] results in increased expression of PSORS1C2 mRNA (PMID 27935865)
- [N-nitroso-tris-chloroethylurea co-treated with XL147] results in decreased expression of PTGDR mRNA (PMID 27935865)
- [N-nitroso-tris-chloroethylurea co-treated with XL147] results in decreased expression of PTGFR mRNA (PMID 27935865)
- XL147 inhibits the reaction [N-nitroso-tris-chloroethylurea results in increased expression of PWWP2B mRNA] (PMID 29891994)
- XL147 inhibits the reaction [N-nitroso-tris-chloroethylurea results in increased expression of PXMP2 mRNA] (PMID 29891994)
- [N-nitroso-tris-chloroethylurea co-treated with XL147] results in decreased expression of PYCR1 mRNA (PMID 27935865)
- XL147 inhibits the reaction [N-nitroso-tris-chloroethylurea results in increased expression of PYCR1 mRNA] (PMID 29891994)
- XL147 inhibits the reaction [N-nitroso-tris-chloroethylurea results in increased expression of RAB17 mRNA] (PMID 29891994)
- XL147 inhibits the reaction [N-nitroso-tris-chloroethylurea results in increased expression of RAB2B mRNA] (PMID 29891994)
- XL147 inhibits the reaction [N-nitroso-tris-chloroethylurea results in increased expression of RAP1GAP mRNA] (PMID 29891994)
- [N-nitroso-tris-chloroethylurea co-treated with XL147] results in decreased expression of RASD2 mRNA (PMID 27935865)
- [N-nitroso-tris-chloroethylurea co-treated with XL147] results in decreased expression of RCAN2 mRNA (PMID 27935865)
- XL147 inhibits the reaction [N-nitroso-tris-chloroethylurea results in increased expression of RDM1 mRNA] (PMID 29891994)
- [N-nitroso-tris-chloroethylurea co-treated with XL147] results in decreased expression of RETN mRNA (PMID 27935865)
- [N-nitroso-tris-chloroethylurea co-treated with XL147] results in decreased expression of RETNLA mRNA (PMID 27935865)
- [N-nitroso-tris-chloroethylurea co-treated with XL147] results in increased expression of RETNLG mRNA (PMID 27935865)
- [N-nitroso-tris-chloroethylurea co-treated with XL147] results in decreased expression of RIPPLY1 mRNA (PMID 27935865)
- [N-nitroso-tris-chloroethylurea co-treated with XL147] results in increased expression of RNASE2B mRNA (PMID 27935865)
- [N-nitroso-tris-chloroethylurea co-treated with XL147] results in decreased expression of ROBO4 mRNA (PMID 27935865)
- XL147 inhibits the reaction [N-nitroso-tris-chloroethylurea results in increased expression of RRAS mRNA] (PMID 29891994)
- [N-nitroso-tris-chloroethylurea co-treated with XL147] results in decreased expression of RTL3 mRNA (PMID 27935865)
- XL147 inhibits the reaction [N-nitroso-tris-chloroethylurea results in increased expression of RTL8A mRNA] (PMID 29891994)
- [N-nitroso-tris-chloroethylurea co-treated with XL147] results in decreased expression of RUNX1T1 mRNA (PMID 27935865)
- [N-nitroso-tris-chloroethylurea co-treated with XL147] results in increased expression of S100A8 mRNA (PMID 27935865)
- [N-nitroso-tris-chloroethylurea co-treated with XL147] results in increased expression of S100A9 mRNA (PMID 27935865)
- [N-nitroso-tris-chloroethylurea co-treated with XL147] results in increased expression of SAA3 mRNA (PMID 27935865)
- [N-nitroso-tris-chloroethylurea co-treated with XL147] results in increased expression of SAMSN1 mRNA (PMID 27935865)
- [N-nitroso-tris-chloroethylurea co-treated with XL147] results in decreased expression of SBK2 mRNA (PMID 27935865)
- [N-nitroso-tris-chloroethylurea co-treated with XL147] results in decreased expression of SCG3 mRNA (PMID 27935865)
- [N-nitroso-tris-chloroethylurea co-treated with XL147] results in decreased expression of SCGB2B12 mRNA (PMID 27935865)
- [N-nitroso-tris-chloroethylurea co-treated with XL147] results in decreased expression of SCGB2B19 mRNA (PMID 27935865)
- [N-nitroso-tris-chloroethylurea co-treated with XL147] results in decreased expression of SCGB2B20 mRNA (PMID 27935865)
- [N-nitroso-tris-chloroethylurea co-treated with XL147] results in decreased expression of SCGB2B7 mRNA (PMID 27935865)
- [N-nitroso-tris-chloroethylurea co-treated with XL147] results in increased expression of SELL mRNA (PMID 27935865)
- [N-nitroso-tris-chloroethylurea co-treated with XL147] results in increased expression of SELP mRNA (PMID 27935865)
- [N-nitroso-tris-chloroethylurea co-treated with XL147] results in increased expression of SERPINB3C mRNA (PMID 27935865)
- XL147 inhibits the reaction [N-nitroso-tris-chloroethylurea results in increased expression of SFRP1 mRNA] (PMID 29891994)
- [N-nitroso-tris-chloroethylurea co-treated with XL147] results in increased expression of SH2D5 mRNA (PMID 27935865)
- [N-nitroso-tris-chloroethylurea co-treated with XL147] results in decreased expression of SHISA8 mRNA (PMID 27935865)
- [N-nitroso-tris-chloroethylurea co-treated with XL147] results in decreased expression of SHOX2 mRNA (PMID 27935865)
- [N-nitroso-tris-chloroethylurea co-treated with XL147] results in decreased expression of SLC12A8 mRNA (PMID 27935865)
- XL147 inhibits the reaction [N-nitroso-tris-chloroethylurea results in increased expression of SLC1A3 mRNA] (PMID 29891994)
- XL147 inhibits the reaction [N-nitroso-tris-chloroethylurea results in increased expression of SLC1A5 mRNA] (PMID 29891994)
- [N-nitroso-tris-chloroethylurea co-treated with XL147] results in decreased expression of SLC25A34 mRNA (PMID 27935865)
- [N-nitroso-tris-chloroethylurea co-treated with XL147] results in decreased expression of SLC26A7 mRNA (PMID 27935865)
- [N-nitroso-tris-chloroethylurea co-treated with XL147] results in decreased expression of SLC2A13 mRNA (PMID 27935865)
- [N-nitroso-tris-chloroethylurea co-treated with XL147] results in increased expression of SLC2A3 mRNA (PMID 27935865)
- [N-nitroso-tris-chloroethylurea co-treated with XL147] results in increased expression of SLC38A11 mRNA (PMID 27935865)
- [N-nitroso-tris-chloroethylurea co-treated with XL147] results in decreased expression of SLC38A5 mRNA (PMID 27935865)
- [N-nitroso-tris-chloroethylurea co-treated with XL147] results in decreased expression of SLC5A7 mRNA (PMID 27935865)
- [N-nitroso-tris-chloroethylurea co-treated with XL147] results in increased expression of SLC6A12 mRNA (PMID 27935865)
- [N-nitroso-tris-chloroethylurea co-treated with XL147] results in decreased expression of SLN mRNA (PMID 27935865)
- [N-nitroso-tris-chloroethylurea co-treated with XL147] results in decreased expression of SNPH mRNA (PMID 27935865)
- [N-nitroso-tris-chloroethylurea co-treated with XL147] results in decreased expression of SORCS1 mRNA (PMID 27935865)
- [N-nitroso-tris-chloroethylurea co-treated with XL147] results in decreased expression of SOX10 mRNA (PMID 27935865)
- XL147 inhibits the reaction [N-nitroso-tris-chloroethylurea results in increased expression of SOX9 mRNA] (PMID 29891994)
- XL147 inhibits the reaction [N-nitroso-tris-chloroethylurea results in increased expression of SPATS2L mRNA] (PMID 29891994)
- [N-nitroso-tris-chloroethylurea co-treated with XL147] results in decreased expression of SPON1 mRNA (PMID 27935865)
- [N-nitroso-tris-chloroethylurea co-treated with XL147] results in increased expression of SPRR1B mRNA (PMID 27935865)
- [N-nitroso-tris-chloroethylurea co-treated with XL147] results in increased expression of SPRR2B mRNA (PMID 27935865)
- [N-nitroso-tris-chloroethylurea co-treated with XL147] results in increased expression of SPRR2D mRNA (PMID 27935865)
- [N-nitroso-tris-chloroethylurea co-treated with XL147] results in increased expression of SPRR2E mRNA (PMID 27935865)
- [N-nitroso-tris-chloroethylurea co-treated with XL147] results in increased expression of SPRR2F mRNA (PMID 27935865)
- [N-nitroso-tris-chloroethylurea co-treated with XL147] results in increased expression of SPRR2G mRNA (PMID 27935865)
- [N-nitroso-tris-chloroethylurea co-treated with XL147] results in increased expression of SPRR2H mRNA (PMID 27935865)
- [N-nitroso-tris-chloroethylurea co-treated with XL147] results in increased expression of SPRR2I mRNA (PMID 27935865)
- [N-nitroso-tris-chloroethylurea co-treated with XL147] results in increased expression of SPRR2J-PS mRNA (PMID 27935865)
- [N-nitroso-tris-chloroethylurea co-treated with XL147] results in increased expression of SPRR2K mRNA (PMID 27935865)
- [N-nitroso-tris-chloroethylurea co-treated with XL147] results in increased expression of SRGN mRNA (PMID 27935865)
- [N-nitroso-tris-chloroethylurea co-treated with XL147] results in decreased expression of SRPX mRNA (PMID 27935865)
- XL147 inhibits the reaction [N-nitroso-tris-chloroethylurea results in increased expression of ST6GALNAC2 mRNA] (PMID 29891994)
- XL147 inhibits the reaction [N-nitroso-tris-chloroethylurea results in increased expression of STARD10 mRNA] (PMID 29891994)
- XL147 inhibits the reaction [N-nitroso-tris-chloroethylurea results in increased expression of STC2 mRNA] (PMID 29891994)
- [N-nitroso-tris-chloroethylurea co-treated with XL147] results in increased expression of STFA2 mRNA (PMID 27935865)
- [N-nitroso-tris-chloroethylurea co-treated with XL147] results in increased expression of STFA2L1 mRNA (PMID 27935865)
- [N-nitroso-tris-chloroethylurea co-treated with XL147] results in increased expression of STFA3 mRNA (PMID 27935865)
- [N-nitroso-tris-chloroethylurea co-treated with XL147] results in decreased expression of STXBP5L mRNA (PMID 27935865)
- [N-nitroso-tris-chloroethylurea co-treated with XL147] results in decreased expression of SUSD5 mRNA (PMID 27935865)
- [N-nitroso-tris-chloroethylurea co-treated with XL147] results in decreased expression of SVOPL mRNA (PMID 27935865)
- [N-nitroso-tris-chloroethylurea co-treated with XL147] results in decreased expression of TAGLN mRNA (PMID 27935865)
- XL147 inhibits the reaction [N-nitroso-tris-chloroethylurea results in increased expression of TAGLN mRNA] (PMID 29891994)
- [N-nitroso-tris-chloroethylurea co-treated with XL147] results in increased expression of TARM1 mRNA (PMID 27935865)
- XL147 inhibits the reaction [N-nitroso-tris-chloroethylurea results in increased expression of TBC1D16 mRNA] (PMID 29891994)
- [N-nitroso-tris-chloroethylurea co-treated with XL147] results in decreased expression of TBX15 mRNA (PMID 27935865)
- [N-nitroso-tris-chloroethylurea co-treated with XL147] results in decreased expression of TBXA2R mRNA (PMID 27935865)
- [N-nitroso-tris-chloroethylurea co-treated with XL147] results in decreased expression of TDO2 mRNA (PMID 27935865)
- [N-nitroso-tris-chloroethylurea co-treated with XL147] results in decreased expression of TFF2 mRNA (PMID 27935865)
- XL147 inhibits the reaction [N-nitroso-tris-chloroethylurea results in increased expression of TGM2 mRNA] (PMID 29891994)
- [N-nitroso-tris-chloroethylurea co-treated with XL147] results in decreased expression of THRSP mRNA (PMID 27935865)
- [N-nitroso-tris-chloroethylurea co-treated with XL147] results in increased expression of TIMP1 mRNA (PMID 27935865)
- [N-nitroso-tris-chloroethylurea co-treated with XL147] results in decreased expression of TLR12 mRNA (PMID 27935865)
- [N-nitroso-tris-chloroethylurea co-treated with XL147] results in increased expression of TLR13 mRNA (PMID 27935865)
- [N-nitroso-tris-chloroethylurea co-treated with XL147] results in decreased expression of TMEM132C mRNA (PMID 27935865)
- [N-nitroso-tris-chloroethylurea co-treated with XL147] results in decreased expression of TMEM182 mRNA (PMID 27935865)
- [N-nitroso-tris-chloroethylurea co-treated with XL147] results in increased expression of TMEM252 mRNA (PMID 27935865)
- [N-nitroso-tris-chloroethylurea co-treated with XL147] results in decreased expression of TMEM255A mRNA (PMID 27935865)
- XL147 inhibits the reaction [N-nitroso-tris-chloroethylurea results in increased expression of TMEM30B mRNA] (PMID 29891994)
- XL147 inhibits the reaction [N-nitroso-tris-chloroethylurea results in increased expression of TNC mRNA] (PMID 29891994)
- XL147 inhibits the reaction [N-nitroso-tris-chloroethylurea results in increased expression of TNFRSF14 mRNA] (PMID 29891994)
- [N-nitroso-tris-chloroethylurea co-treated with XL147] results in increased expression of TNFRSF26 mRNA (PMID 27935865)
- [N-nitroso-tris-chloroethylurea co-treated with XL147] results in increased expression of TNFSF14 mRNA (PMID 27935865)
- [N-nitroso-tris-chloroethylurea co-treated with XL147] results in increased expression of TNFSF9 mRNA (PMID 27935865)
- XL147 inhibits the reaction [N-nitroso-tris-chloroethylurea results in increased expression of TNNI2 mRNA] (PMID 29891994)
- [N-nitroso-tris-chloroethylurea co-treated with XL147] results in decreased expression of TNNT1 mRNA (PMID 27935865)
- XL147 inhibits the reaction [N-nitroso-tris-chloroethylurea results in increased expression of TPD52L1 mRNA] (PMID 29891994)
- [N-nitroso-tris-chloroethylurea co-treated with XL147] results in decreased expression of TRARG1 mRNA (PMID 27935865)
- [N-nitroso-tris-chloroethylurea co-treated with XL147] results in increased expression of TREM1 mRNA (PMID 27935865)
- [N-nitroso-tris-chloroethylurea co-treated with XL147] results in increased expression of TREM3 mRNA (PMID 27935865)
- [N-nitroso-tris-chloroethylurea co-treated with XL147] results in decreased expression of TRIL mRNA (PMID 27935865)
- [N-nitroso-tris-chloroethylurea co-treated with XL147] results in increased expression of TRIM30B mRNA (PMID 27935865)
- XL147 inhibits the reaction [N-nitroso-tris-chloroethylurea results in increased expression of TST mRNA] (PMID 29891994)
- [N-nitroso-tris-chloroethylurea co-treated with XL147] results in increased expression of TUBB3 mRNA (PMID 27935865)
- [N-nitroso-tris-chloroethylurea co-treated with XL147] results in decreased expression of TWIST2 mRNA (PMID 27935865)
- [N-nitroso-tris-chloroethylurea co-treated with XL147] results in decreased expression of TXLNB mRNA (PMID 27935865)
- [N-nitroso-tris-chloroethylurea co-treated with XL147] results in increased expression of U90926 mRNA (PMID 27935865)
- [N-nitroso-tris-chloroethylurea co-treated with XL147] results in decreased expression of UPK3A mRNA (PMID 27935865)
- [N-nitroso-tris-chloroethylurea co-treated with XL147] results in increased expression of WFDC17 mRNA (PMID 27935865)
- [N-nitroso-tris-chloroethylurea co-treated with XL147] results in increased expression of WFDC21 mRNA (PMID 27935865)
- [N-nitroso-tris-chloroethylurea co-treated with XL147] results in decreased expression of WNT2B mRNA (PMID 27935865)
- [N-nitroso-tris-chloroethylurea co-treated with XL147] results in decreased expression of ZFP366 mRNA (PMID 27935865)
- XL147 inhibits the reaction [N-nitroso-tris-chloroethylurea results in increased expression of ZNF524 mRNA] (PMID 29891994)
